Pathway figure: Identification of Protein Networks Involved in the Disease Course of Experimental Autoimmune Encephalomyelitis, an Animal Model of Multiple Sclerosis
Paper: Identification of Protein Networks Involved in the Disease Course of Experimental Autoimmune Encephalomyelitis, an Animal Model of Multiple Sclerosis. Annelies Vanheel, et al. PLoS One. 2012;7(4):e35544. PMC3328452, Figure 8
Candidate Homo sapiens genes, from OCR of the figure and alias matching: TUBB, CAPG, KCNMA1, ACTR3, PGAM1, NAPA, NAPB, NEFH, DLST, ENO1, ACTB, APP, TUBA1A, PDIA3, AGT, TBATA

Caption: The DLG4-KCNMA1 network (Panel A), APP-ACTB network (Panel B) and AGT-TP53 network (Panel C) are represented. These networks were obtained using the IPA-KB by linking proteins from the data-set (75 unique proteins) to the focus proteins. Nodes containing proteins identified in the dataset have a grey fill.
